Organism: Yarrowia lipolytica (strain CLIB 122 / E 150) (Yeast) (Candida lipolytica)

Sub-pathway: 5-amino-1-(5-phospho-D-ribosyl)imidazole from N(2)-formyl-N(1)-(5-phospho-D-ribosyl)glycinamide
Step 2 of 2: Bifunctional purine biosynthetic protein ADE1, gene ADE1 (YALI0F21010g), UniProt Q99148, EC 6.3.4.13, 6.3.3.1
  5-phospho-beta-D-ribosylamine + glycine + ATP = N(1)-(5-phospho-beta-D-ribosyl)glycinamide + ADP + phosphate + H(+) [RHEA:17453]
  2-formamido-N(1)-(5-O-phospho-beta-D-ribosyl)acetamidine + ATP = 5-amino-1-(5-phospho-beta-D-ribosyl)imidazole + ADP + phosphate + H(+) [RHEA:23032]
  Cofactors: Mg(2+), Mn(2+)
  Location: Cytoplasm, cytosol

Sub-pathway: N(1)-(5-phospho-D-ribosyl)glycinamide from 5-phospho-alpha-D-ribose 1-diphosphate
Step 2 of 2: Bifunctional purine biosynthetic protein ADE1, gene ADE1 (YALI0F21010g), UniProt Q99148, EC 6.3.4.13, 6.3.3.1
  5-phospho-beta-D-ribosylamine + glycine + ATP = N(1)-(5-phospho-beta-D-ribosyl)glycinamide + ADP + phosphate + H(+) [RHEA:17453]
  2-formamido-N(1)-(5-O-phospho-beta-D-ribosyl)acetamidine + ATP = 5-amino-1-(5-phospho-beta-D-ribosyl)imidazole + ADP + phosphate + H(+) [RHEA:23032]
  Cofactors: Mg(2+), Mn(2+)
  Location: Cytoplasm, cytosol

Pathway: IMP biosynthesis via de novo pathway (purine metabolism) in Yarrowia lipolytica (strain CLIB 122 / E 150) (Yeast) (Candida lipolytica).
